Ortholog: small nucleolar RNA SNORD117
KEGG ortholog K27136
Symbol: SNORD117, SNORD83

[Genes in model organisms]
  Homo sapiens (human): 124903098, SNORD84, SNORD117
  Mus musculus (house mouse): Gm22589, Gm25128
  Rattus norvegicus (rat): Snord84, Snord83
